dimethylsulfone reductase
KEGG reaction R09498

Equation
Dimethyl sulfoxide + H2O + NAD+ <=> Dimethyl sulfone + NADH + H+

Compounds
  H2O (C00001, H2O)
  NAD+ (C00003, C21H28N7O14P2)
  NADH (C00004, C21H29N7O14P2)
  H+ (C00080, H)
  Dimethyl sulfone (C11142, C2H6O2S)
  Dimethyl sulfoxide (C11143, C2H6OS)

Substrate-product pairs
  NAD+ / NADH (RC00001)
  Dimethyl sulfone / Dimethyl sulfoxide (RC02554)

Pathways
  Sulfur metabolism (map00920)
  Metabolic pathways (map01100)
  Microbial metabolism in diverse environments (map01120)

Enzymes
  dimethylsulfone reductase (EC 1.8.1.17)

Cross-references
  RHEA: 30222
